Drug: Prenalterol hydrochloride (USAN)
KEGG drug D05606

Properties
* Formula: C12H19NO3. HCl
* Exact mass: 261.1132
* Mol weight: 261.74

Efficacy
* Cardiotonic

Interactions
* Drug interaction

Class
* Cardiovascular agent
* DG01703  Cardiotonic
* DG01702  Phenethylamine cardiotonic
* DG01456  Adrenergic receptor agonist
* DG01455  beta-Adrenergic receptor agonist

Classification
* Anatomical Therapeutic Chemical (ATC) classification > C CARDIOVASCULAR SYSTEM > C01 CARDIAC THERAPY > C01C CARDIAC STIMULANTS EXCL. CARDIAC GLYCOSIDES > C01CA Adrenergic and dopaminergic agents > C01CA13 Prenalterol
* Drug groups > Cardiovascular agent > DG01703  Cardiotonic > DG01702  Phenethylamine cardiotonic > DG00221  Prenalterol
* Drug groups > Cardiovascular agent > DG01456  Adrenergic receptor agonist > DG01455  beta-Adrenergic receptor agonist

Comment
* Phenethylamine derivative
* ATC code: C01CA13
* Chemical structure group: DG00221

Cross-references
* CAS: 61260-05-7
* PubChem: 47207269
* LigandBox: D05606
* NIKKAJI: J244.994C
